L-arginine biosynthesis in Haemophilus influenzae (strain PittEE)

Class: Amino-acid biosynthesis

Regulator: Arginine repressor, gene argR (CGSHiEE_05990), UniProt A5UCQ2
  Location: Cytoplasm
  Function: Regulates arginine biosynthesis genes.

Sub-pathway: L-arginine from L-ornithine and carbamoyl phosphate
Step 2 of 3: Argininosuccinate synthase, gene argG (CGSHiEE_03415), UniProt A5UBF3, EC 6.3.4.5
  L-citrulline + L-aspartate + ATP = 2-(N(omega)-L-arginino)succinate + AMP + diphosphate + H(+) [RHEA:10932]
  Location: Cytoplasm
  Evidence for the pathway: by sequence model
Step 3 of 3: Argininosuccinate lyase, gene argH (CGSHiEE_08005), UniProt A5UDR3, EC 4.3.2.1
  2-(N(omega)-L-arginino)succinate = fumarate + L-arginine [RHEA:24020]
  Location: Cytoplasm
  Evidence for the pathway: by sequence model
